# Developmental delay with short stature, dysmorphic facial features, and sparse hair
KEGG disease H02368
Category: Congenital malformation

Developmental delay with short stature, dysmorphic facial features, and sparse hair (DEDSSH) is an autosomal recessive intellectual disability with short stature, craniofacial and ectodermal anomalies. It has been reported that DPH1 is responsible gene for DEDSSH.

Genes
- (DEDSSH1) DPH1 (diphthamide biosynthesis 1)
- (DEDSSH2) DPH2 (diphthamide biosynthesis 2)

Classification
- Human diseases in ICD-11 classification > 20 Developmental anomalies > Multiple developmental anomalies or syndromes > LD2F  Syndromes with multiple structural anomalies, without predominant body system involvement

Cross-references
- ICD-11: LD2F.1Y
- OMIM: 616901 620062

References
- Loucks CM et al. Matching two independent cohorts validates DPH1 as a gene responsible for autosomal recessive intellectual disability with short stature, craniofacial, and ectodermal anomalies. Hum Mutat 36:1015-9 (2015) PMID:26220823 [DPH1]
- Hawer H et al. Diphthamide-deficiency syndrome: a novel human developmental disorder and ribosomopathy. Eur J Hum Genet 28:1497-1508 (2020) PMID:32576952 [DPH2]
